3-(glutathion-S-yl)-hexan-1-ol (cpd34622) in ModelSEED biochemistry

formula C16H28N3O7S, charge -1, mass 406.473; SMILES CCCC(CCO)SC[C@H](NC(=O)CC[C@H]([NH3+])C(=O)[O-])C(=O)NCC(=O)[O-]; InChIKey HNVRPZRIBUVDIB-RAMGSTBQSA-M

MetaCyc CPD-21241

Formed in:
- GSH + 3-Hexenol <=> 3-(glutathion-S-yl)-hexan-1-ol (rxn44749)
Consumed in:
- H2O + 3-(glutathion-S-yl)-hexan-1-ol <=> L-Glutamate + 3-sulfanylhexan-1-ol-[CysGly] conjugate (rxn47031)